Participants:
- hexadecane-1,2-diol [1,2-hexadecanediol]: CHEBI:75586; formula C16H34O2, charge 0; SMILES CCCCCCCCCCCCCCC(O)CO
- 2 x hexadecanoyl-CoA [palmitoyl-CoA(4−)]: CHEBI:57379; formula C37H62N7O17P3S, charge -4; SMILES CCCCCCCCCCCCCCCC(=O)SCCNC(=O)CCNC(=O)[C@H](O)C(C)(C)COP(=O)([O-])OP(=O)([O-])OC[C@H]1O[C@@H](n2cnc3c(N)ncnc32)[C@H](O)[C@@H]1OP(=O)([O-])[O-]
- 1,2-O,O-dihexadecanoyl-1,2-hexadecanediol [2-palmitoyloxypalmityl palmitate]: CHEBI:75608; formula C48H94O4, charge 0; SMILES CCCCCCCCCCCCCCCC(=O)OCC(CCCCCCCCCCCCCC)OC(=O)CCCCCCCCCCCCCCC
- 2 x CoA [coenzyme A(4−)]: CHEBI:57287; formula C21H32N7O16P3S, charge -4; SMILES CC(C)(COP(=O)([O-])OP(=O)([O-])OC[C@H]1O[C@@H](n2cnc3c(N)ncnc32)[C@H](O)[C@@H]1OP(=O)([O-])[O-])[C@@H](O)C(=O)NCCC(=O)NCCS
Reaction SMILES (left to right): CCCCCCCCCCCCCCC(O)CO.CCCCCCCCCCCCCCCC(=O)SCCNC(=O)CCNC(=O)[C@H](O)C(C)(C)COP(=O)([O-])OP(=O)([O-])OC[C@H]1O[C@@H](N2C=NC3=C2N=CN=C3N)[C@H](O)[C@@H]1OP(=O)([O-])[O-].CCCCCCCCCCCCCCCC(=O)SCCNC(=O)CCNC(=O)[C@H](O)C(C)(C)COP(=O)([O-])OP(=O)([O-])OC[C@H]1O[C@@H](N2C=NC3=C2N=CN=C3N)[C@H](O)[C@@H]1OP(=O)([O-])[O-]>>CCCCCCCCCCCCCCCC(=O)OCC(CCCCCCCCCCCCCC)OC(=O)CCCCCCCCCCCCCCC.CC(C)(COP(=O)([O-])OP(=O)([O-])OC[C@H]1O[C@@H](N2C=NC3=C2N=CN=C3N)[C@H](O)[C@@H]1OP(=O)([O-])[O-])[C@@H](O)C(=O)NCCC(=O)NCCS.CC(C)(COP(=O)([O-])OP(=O)([O-])OC[C@H]1O[C@@H](N2C=NC3=C2N=CN=C3N)[C@H](O)[C@@H]1OP(=O)([O-])[O-])[C@@H](O)C(=O)NCCC(=O)NCCS
Status: approved, chemically balanced.

Enzymes curated in Swiss-Prot (6 proteins, 6 organisms):
- Mus musculus (Mouse): Dgat1, Diacylglycerol O-acyltransferase 1 (Q9Z2A7; physiological direction left-to-right; experimental; PMID:15834126, PMID:16106050)
- Bos taurus (Bovine): DGAT1, Diacylglycerol O-acyltransferase 1 (Q8MK44; physiological direction left-to-right; by similarity)
- Chlorocebus aethiops (Green monkey) (Cercopithecus aethiops): DGAT1, Diacylglycerol O-acyltransferase 1 (Q9GMF1; physiological direction left-to-right; by similarity)
- Dictyostelium discoideum (Social amoeba): dgat1, Diacylglycerol O-acyltransferase 1 (Q55BH9; physiological direction left-to-right; by similarity)
- Homo sapiens (Human): DGAT1, Diacylglycerol O-acyltransferase 1 (O75907; physiological direction left-to-right; by similarity)
- Rattus norvegicus (Rat): Dgat1, Diacylglycerol O-acyltransferase 1 (Q9ERM3; physiological direction left-to-right; by similarity)

Literature: PMID:15834126, PMID:16106050

These participants make up RHEA:38211: hexadecane-1,2-diol + 2 hexadecanoyl-CoA = 1,2-O,O-dihexadecanoyl-1,2-hexadecanediol + 2 CoA
